4-Chloromercuribenzenesulfonate
Mus musculus, Comparative Toxicogenomics Database, MeSH D002731

4-Chloromercuribenzenesulfonate results in decreased activity of protein mutant form:
- Cldn2 (PMID 19690347)
